Pathway: 3-deoxy-D-manno-octulosonate biosynthesis
Organism: Shewanella denitrificans (strain OS217 / ATCC BAA-1090 / DSM 15013)

Class: Carbohydrate biosynthesis

Sub-pathway: 3-deoxy-D-manno-octulosonate from D-ribulose 5-phosphate
Step 2 of 3: 2-dehydro-3-deoxyphosphooctonate aldolase, gene kdsA (Sden_0925), UniProt Q12QR3, EC 2.5.1.55
  D-arabinose 5-phosphate + phosphoenolpyruvate + H2O = 3-deoxy-alpha-D-manno-2-octulosonate-8-phosphate + phosphate [RHEA:14053]
  Location: Cytoplasm
  Evidence for the pathway: by sequence model
